Cytochrome b (gene CYTB, UniProt Q8HQD3, BMDBP01530)

Organism: Bos taurus
Type: enzyme
General function: Energy production and conversion
Specific function: Component of the ubiquinol-cytochrome c reductase complex (complex III or cytochrome b-c1 complex) that is part of the mitochondrial respiratory chain. The b-c1 complex mediates electron transfer from ubiquinol to cytochrome c. Contributes to the generation of a proton gradient across the mitochondrial membrane that is then used for ATP synthesis.

Associated metabolites:
Heme